A compound

[Properties]
- Formula: C20H14O2
- Exact mass: 286.0994
- Mol weight: 286.32

[Reactions]
- Benzo[a]pyrene + Oxygen + NADH + H+ <=> this compound + NAD+ (R09204, EC 1.14.12.-)
- this compound <=> 4,5-Dihydroxybenzo[a]pyrene (R09205, EC 1.3.-.-)

[Pathways]
- Polycyclic aromatic hydrocarbon degradation (map00624)
- Microbial metabolism in diverse environments (map01120)

This compound is Benzo[a]pyrene-cis-4,5-dihydrodiol.
KEGG compound C18270

[Cross-references]
- PubChem: 103061452
